Caption: Therapeutic drugs that target various components of the phosphatidylinositol 3-kinase (PI3K)/Akt pathway. EGFR, epidermal growth factor receptor; HER2, human epidermal growth factor receptor 2; mTOR, mammalian target of rapamycin; VEGFR, vascular endothelial growth factor receptor.
Paper: Key signalling nodes in mammary gland development and cancer. Signalling downstream of PI3 kinase in mammary epithelium: a play in 3 Akts. Julie A Wickenden, et al. Breast Cancer Res. 2010;12(2):202-202. PMC2879565, F3
Pathway figure: Therapeutic drugs that target various components of the phosphatidylinositol 3-kinase (PI3K)/Akt pathway
